EC 2.2.1.2, transaldolase (SABIO-RK enzyme)
Other names: sedoheptulose-7-phosphate:D-glyceraldehyde-3-phosphate glyceronetransferase; dihydroxyacetonetransferase; dihydroxyacetone synthase; formaldehyde transketolase
Class: Transferases > Transferring aldehyde or ketone residues > Transketolases and Transaldolases

Reactions measured:
- D-Glyceraldehyde 3-phosphate + D-Sedoheptulose 7-phosphate <-> D-Erythrose 4-phosphate + D-Fructose 6-phosphate